One subsystem of plata_orig_xml (BioModels MODEL2408040005), a genome-scale metabolic model of an unnamed organism: 40 reactions and 29 genes.

1. dihydroorotase, EC 3.5.2.3
   S_Dihydroorotate + H2O ⇌ N Carbamoyl L aspartate + H  (cytoplasm)
   Genes: PF14_0697

2. Orotidine-5'-phosphate decarboxylase, EC 4.1.1.23
   H + Orotidine 5 phosphate → CO2 + UMP  (cytoplasm)
   Genes: PF10_0225

3. UMP kinase, EC 2.7.4.14
   ATP + UMP → ADP + UDP  (cytoplasm)
   Genes: PFA0555c

4. orotate phosphoribosyltransferase, EC 2.4.2.10
   Orotidine 5 phosphate + Diphosphate ⇌ Orotate + 5 Phospho alpha D ribose 1 diphosphate  (cytoplasm)
   Genes: PFE0630c

5. bis(5'-nucleosyl)-tetraphosphatase (asymmetrical), EC 3.6.1.17
   H2O + P1,P4-Bis(5'-uridyl) tetraphosphate → 2 H + UMP + UTP  (cytoplasm)
   Genes: PFE1035c

6. CTP synthase, EC 6.3.4.2
   ATP + L_Glutamine + H2O + UTP → ADP + CTP + L_Glutamate + 2 H + Phosphate  (cytoplasm)
   Genes: PF14_0100

7. AMPPT1, EC 2.7.4.10
   ADP + UDP ⇌ AMP + UTP  (cytoplasm)
   Genes: PFD0755c

8. RNDR5, EC 1.17.4.1
   Reduced_thioredoxin + UTP → dUDP + H2O + Oxidized_thioredoxin  (cytoplasm)
   Genes: (PF10_0154) and (PF14_0053) and (PF14_0352)

9. nucleoside-diphosphate kinase, EC 2.7.4.6
   ATP + dUDP ⇌ ADP + dUTP  (cytoplasm)
   Genes: (PF13_0349) or (PFF0275c)

10. dUTP diphosphatase, EC 3.6.1.23
   dUTP + H2O → dUMP + H + Diphosphate  (cytoplasm)
   Genes: PF11_0282

11. thymidylate synthase, EC 2.1.1.45
   dUMP + 5 10 Methylenetetrahydrofolate → 7 8 Dihydrofolate + dTMP  (cytoplasm)
   Genes: PFD0830w

12. DTMP kinase, EC 2.7.4.9
   ATP + dTMP → ADP + dTDP  (cytoplasm)
   Genes: PFL2465c

13. Nucleoside-diphosphate kinase (ATP:dTDP), EC 2.7.4.6
   ATP + dTDP → ADP + dTTP  (cytoplasm)
   Genes: (PF13_0349) or (PFF0275c)

14. DUMPK, EC 2.7.4.9
   ATP + dUMP → ADP + dUDP  (cytoplasm)
   Genes: PFL2465c

15. thioredoxin-disulfide reductase, EC 1.8.1.9
   H + Nicotinamide adenine dinucleotide phosphate reduced + Oxidized_thioredoxin → NADP+ + Reduced_thioredoxin  (cytoplasm)
   Genes: PFI1170c

16. Ribonucleoside-diphosphate reductase (ADP), EC 1.17.4.1
   ADP + Reduced_thioredoxin → dADP + H2O + Oxidized_thioredoxin  (cytoplasm)
   Genes: (PF10_0154) and (PF14_0053) and (PF14_0352)

17. Nucleoside-diphosphate kinase (ATP:dADP), EC 2.7.4.6
   ATP + dADP → ADP + dATP  (cytoplasm)
   Genes: (PF13_0349) or (PFF0275c)

18. Ribonucleoside-diphosphate reductase (GDP), EC 1.17.4.1
   GDP + Reduced_thioredoxin → dGDP + H2O + Oxidized_thioredoxin  (cytoplasm)
   Genes: (PF10_0154) and (PF14_0053) and (PF14_0352)

19. Nucleoside-diphosphate kinase (ATP:dGDP), EC 2.7.4.6
   ATP + dGDP → ADP + dGTP  (cytoplasm)
   Genes: (PF13_0349) or (PFF0275c)

20. Ribonucleoside-diphosphate reductase (CDP), EC 1.17.4.1
   CDP + Reduced_thioredoxin → dCDP + H2O + Oxidized_thioredoxin  (cytoplasm)
   Genes: (PF10_0154) and (PF14_0053) and (PF14_0352)

21. Nucleoside-diphosphate kinase (ATP:dCDP), EC 2.7.4.6
   ATP + dCDP → ADP + dCTP  (cytoplasm)
   Genes: (PF13_0349) or (PFF0275c)

22. dCTP deaminase, EC 3.5.4.13
   dCTP + H2O + H → dUTP + Ammonium  (cytoplasm)
   Genes: PF13_0259

23. Ribonucleoside-diphosphate reductase (UDP), EC 1.17.4.1
   Reduced_thioredoxin + UDP → dUDP + H2O + Oxidized_thioredoxin  (cytoplasm)
   Genes: (PF10_0154) and (PF14_0053) and (PF14_0352)

24. Deoxyuridine phosphorylase, EC 2.4.2.1, 2.4.2.2, 2.4.2.3
   Deoxyuridine + Phosphate ⇌ 2 Deoxy D ribose 1 phosphate + Uracil  (cytoplasm)
   Genes: PFE0660c

25. 2dr_p
   2 Deoxy D ribose 5 phosphate ⇌ 2 Deoxy D ribose 1 phosphate  (cytoplasm)

26. pseudouridylate synthase, EC 4.2.1.70
   alpha D Ribose 5 phosphate + Uracil ⇌ H2O + Pseudouridine 5 phosphate  (cytoplasm)
   Genes: (PF10_0175) or (PFB0890c) or (PFE1080w) or (PFI0420c) or (PFI0685w) or (PFL1350w)

27. uri_gf
   ATP + Uridine → ADP + UMP  (cytoplasm)

28. HCO3 equilibration reaction, EC 4.2.1.1
   CO2 + H2O → H + Bicarbonate  (cytoplasm)
   Genes: PF11_0410

29. Carbamoyl-phosphate synthase (glutamine-hydrolysing), EC 6.3.5.5
   2 ATP + L_Glutamine + H2O + Bicarbonate → 2 ADP + Carbamoyl_phosphate + L_Glutamate + 2 H + Phosphate  (cytoplasm)
   Genes: PF13_0044

30. aspartate carbamoyltransferase, EC 2.1.3.2
   L_Aspartate + Carbamoyl_phosphate → N Carbamoyl L aspartate + H + Phosphate  (cytoplasm)
   Genes: MAL13P1_221

31. Nucleoside-diphosphate kinase (ATP:UDP), EC 2.7.4.6
   ATP + UDP → ADP + UTP  (cytoplasm)
   Genes: (PF13_0349) or (PFF0275c)

32. Nucleoside-diphosphate kinase (ATP:GDP), EC 2.7.4.6
   ATP + GDP → ADP + GTP  (cytoplasm)
   Genes: (PF13_0349) or (PFF0275c)

33. Cytidylate kinase (CMP), EC 2.7.4.14
   ATP + CMP → ADP + CDP  (cytoplasm)
   Genes: PFA0555c

34. Nucleoside-diphosphate kinase (ATP:CDP), EC 2.7.4.6
   ATP + CDP → ADP + CTP  (cytoplasm)
   Genes: (PF13_0349) or (PFF0275c)

35. Cytidylate kinase (dCMP), EC 2.7.4.14
   ATP + dcmp → ADP + dCDP  (cytoplasm)
   Genes: PFA0555c

36. DHORD2_mt, EC 1.3.5.2
   S_Dihydroorotate + Ubiquinone_8 → Orotate + Ubiquinol_8  (mitochondria)
   Genes: PFF0160c

37. Nucleoside diphosphate kinase  ATPIDP, EC 2.7.4.6
   ATP + idp → ADP + ITP  (cytoplasm)
   Genes: (PF13_0349) or (PFF0275c)

38. Glycine hydroxymethyltransferase, reversible, EC 2.1.2.1
   L_Serine + 5 6 7 8 Tetrahydrofolate ⇌ Glycine + H2O + 5 10 Methylenetetrahydrofolate  (cytoplasm)
   Genes: PFL1720w

39. Glycine hydroxymethyltransferase, reversible, EC 2.1.2.1
   5 6 7 8 Tetrahydrofolate + ser_L ⇌ Glycine + H2O + 5 10 Methylenetetrahydrofolate  (mitochondria)
   Genes: PFL1720w

40. GHMT2r_ap, EC 2.1.2.1
   ser_L + thf ⇌ H2O + gly + mlthf  (apicoplast)
   Genes: PFL1720w

Genes: PF13_0349, PFF0275c, PF14_0100, PF13_0259, PF14_0697, PF11_0282, PF10_0225, PFE0630c, PFE1035c, MAL13P1_221, PF13_0044, PFD0830w, PFE0660c, PF10_0175, PFB0890c, PFE1080w, PFI0420c, PFI0685w, PFL1350w, PFI1170c, PF11_0410, PFL2465c, PFA0555c, PFD0755c, PF10_0154, PF14_0053, PF14_0352, PFF0160c, PFL1720w

Subsystem: Nucleotides PyrimidineMetabolism